Biosynthesis of LANII-695 in Myroides   odoratus CIP 103059

Organism: Myroides   odoratus CIP 103059 (NCBI taxon 883155)
Biosynthetic class: ribosomal, RiPP (RiPP type Lanthipeptide)
Locus: JH815539.1, positions 6988-23147. Evidence linking the locus to the compound: Heterologous expression [doi:10.1002/bip.22326]; Correlation of genomic and metabolomic data [doi:10.1002/bip.22326]
Annotation: completeness complete, quality low, entry pending.

Compounds
- LANII-695: bioactivity: antibacterial; structure evidence: Mass spectrometry [doi:10.1038/s41564-023-01524-6]

Genes, in cluster order
- HMPREF9716_00010 (EKB09394.1; 916 aa, - strand): TonB-dependent receptor. predicted role: transport
- HMPREF9716_00011 (EKB09395.1; 229 aa, + strand): hypothetical protein. predicted role: regulatory
- HMPREF9716_00012 (EKB09396.1; 355 aa, + strand): hypothetical protein. predicted role: regulatory
- HMPREF9716_00013 (EKB09397.1; 223 aa, + strand): tRNA (guanine-N(7)-)-methyltransferase
- HMPREF9716_00014 (EKB09398.1; 207 aa, + strand): hypothetical protein
- HMPREF9716_00015 (EKB09399.1; 109 aa, + strand): methylated-DNA-[protein]-cysteine S-methyltransferase
- HMPREF9716_00016 (EKB09400.1; 441 aa, - strand): hypothetical protein. predicted role: regulatory
- HMPREF9716_00017 (EKB09401.1; 447 aa, - strand): hypothetical protein. predicted role: regulatory
- HMPREF9716_00018 (EKB09402.1; 426 aa, + strand): hypothetical protein. predicted role: transport
- HMPREF9716_00019 (EKB09403.1; 234 aa, + strand): hypothetical protein. predicted role: transport
- HMPREF9716_00020 (EKB09404.1; 251 aa, + strand): hypothetical protein
- HMPREF9716_00021 (EKB09405.1; 776 aa, + strand): hypothetical protein

References: doi:10.1002/bip.22326, doi:10.1038/s41564-023-01524-6